# MAP2K5 (mitogen-activated protein kinase kinase 5)

Organism: Homo sapiens
Source: iPTMnet

Substrates (phosphorylation sites) (1):
- MAPK7 (mitogen-activated protein kinase 7): T219 (SIGNOR); Y221 (SIGNOR); PMID 20667468
